Metabotropic glutamate receptor group I pathway
Source: PANTHER, through Pathway Commons. Organism: Homo sapiens.
Pathway Commons derived these pairs by rule from the database's reactions. Any PMIDs belong to those reactions, and may not test the pair.

Network:
1D-myo-inositol 1,4,5-trisphosphate affects ITPR1 [PMID 13678960, 15343367, 33408296].
diglyceride affects PRKCB [PMID 13678960].
glutamate(2-) affects GNA11, GNA15, GNAQ, GRIK1, GRIK5, GRIN1, GRIN2A, GRIN2B, GRIN2C, GRIN2D, GRIN3A, GRINA, GRM1, GRM5, HOMER1.
GTP(4-) affects PLCB4.
BLNK changes the state of ITPR1 [PMID 1374290, 1376928, 1599430, 1705565, 2011584, 2841328 and 5 more]; PRKCB [PMID 1319997, 1374290, 1376928, 1599430, 1705565, 1708307 and 39 more].
BTK changes the state of ITPR1 [PMID 1374290, 1376928, 1599430, 1705565, 2011584, 2841328 and 10 more]; PRKCB [PMID 1319997, 1374290, 1376928, 1599430, 1705565, 1708307 and 45 more].
Each of GNA11, GNA15, GNAQ changes the state of PLCB4.
GRB2 changes the state of ITPR1 [PMID 1374290, 1376928, 1599430, 1705565, 2011584, 2841328 and 10 more]; PRKCB [PMID 1334462, 1374290, 1376928, 1599430, 1705565, 2011584 and 23 more].
Each of PLCB1, PLCB2, PLCB3 changes the state of ITPR1 [PMID 1333955, 1374290, 1376928, 1599430, 1644792, 1705565 and 26 more]; PRKCB [PMID 1319997, 1333955, 1374290, 1376928, 1599430, 1644792 and 60 more].
PLCB4 changes the state of ITPR1 [PMID 1333955, 1644792, 2550068, 2841328, 7612269, 7890667 and 18 more]; PRKCB [PMID 1333955, 1644792, 2550068, 2841328, 7612269, 7890667 and 24 more].
Each of PLCD1, PLCE1, PLCZ1 changes the state of ITPR1 [PMID 1333955, 1644792, 2550068, 2841328, 7890667, 8407970 and 14 more]; PRKCB [PMID 1333955, 1644792, 2550068, 2841328, 7890667, 8387275 and 19 more].
PLCD4 changes the state of ITPR1 [PMID 11413485, 15037625, 15140260, 17429043]; PRKCB.
PLCG1 changes the state of ITPR1 [PMID 1333955, 1644792, 2550068, 2841328, 7612269, 7890667 and 18 more]; PRKCB [PMID 1319997, 1333955, 1644792, 1708307, 2550068, 2558572 and 54 more].
PLCG2 changes the state of ITPR1 [PMID 1333955, 1374290, 1376928, 1599430, 1644792, 1705565 and 26 more]; PRKCB [PMID 1319997, 1333955, 1334462, 1374290, 1376928, 1599430 and 63 more].
Each of PLCL1, SOS2 changes the state of ITPR1, PRKCB.
PRKCB changes the state of PRKACA, PRKACB, PRKACG, PRKAR1A, PRKAR1B, PRKX.
SOS1 changes the state of ITPR1 [PMID 1374290, 1376928, 1599430, 1705565, 2011584, 2841328 and 10 more]; PRKCB [PMID 1374290, 1376928, 1599430, 1705565, 2011584, 2841328 and 16 more].
PRKCB controls phosphorylation of GRIK1, GRIK5, GRIN1, GRIN2A, GRIN2B, GRIN2C, GRIN2D, GRIN3A, GRINA.
1-phosphatidyl-1D-myo-inositol 4,5-bisphosphate is consumed under control of BLNK, BTK, GRB2, SOS1, SOS2; PLCB1 [PMID 11672421, 11752597, 15219998, 15343367, 17376402]; PLCB2 [PMID 1644792, 11672421, 11752597, 15219998, 15343367, 17376402]; PLCB3, PLCB4 [PMID 1644792, 2167438, 7607669, 7612006, 7633416, 7789993 and 21 more]; PLCD1 [PMID 1644792, 2167438, 7607669, 7612006, 7633416, 7789993 and 17 more]; PLCD4, PLCE1, PLCL1, PLCZ1 [PMID 1644792, 2167438, 7607669, 7612006, 7633416, 7789993 and 16 more]; PLCG1 [PMID 1644792, 2167438, 7486687, 7607669, 7612006, 7633416 and 27 more]; PLCG2 [PMID 1644792, 2167438, 7607669, 7612006, 7633416, 7789993 and 26 more].
1-phosphatidyl-1D-myo-inositol 4,5-bisphosphate is used to produce 1D-myo-inositol 1,4,5-trisphosphate [PMID 7486687, 10579907, 11399424, 11672421, 11752597, 13678960 and 5 more]; diglyceride [PMID 1644792, 2167438, 7486687, 7607669, 7612006, 7633416 and 28 more].
BLNK controls production of 1D-myo-inositol 1,4,5-trisphosphate [PMID 1319997, 1708307, 2558572, 3144974, 8125934, 8316840 and 20 more]; diglyceride.
BTK controls production of 1D-myo-inositol 1,4,5-trisphosphate [PMID 1319997, 1708307, 2558572, 3144974, 8125934, 8316840 and 20 more]; diglyceride [PMID 7612269, 8034732, 11048639, 11118617, 11395409].
GRB2 controls production of 1D-myo-inositol 1,4,5-trisphosphate; diglyceride [PMID 1334462, 2196173, 7612269, 8034732, 11048639, 11118617 and 2 more].
Each of PLCB1, PLCB2 controls production of 1D-myo-inositol 1,4,5-trisphosphate [PMID 1319997, 1328213, 1708307, 2558572, 3144974, 7683662 and 35 more]; diglyceride [PMID 7612269, 8034732, 11048639, 11118617, 11395409, 11672421 and 4 more].
PLCB3 controls production of 1D-myo-inositol 1,4,5-trisphosphate [PMID 1319997, 1328213, 1708307, 2558572, 3144974, 7683662 and 35 more]; diglyceride [PMID 1644792, 2167438, 7607669, 7612006, 7612269, 7633416 and 25 more].
PLCB4 controls production of 1D-myo-inositol 1,4,5-trisphosphate [PMID 11672421, 11752597, 15219998, 15343367, 17376402]; diglyceride [PMID 1644792, 2167438, 7607669, 7612006, 7612269, 7633416 and 25 more].
Each of PLCD1, PLCD4, PLCE1, PLCL1, PLCZ1 controls production of 1D-myo-inositol 1,4,5-trisphosphate; diglyceride [PMID 1644792, 2167438, 7607669, 7612006, 7633416, 7789993 and 16 more].
PLCG1 controls production of 1D-myo-inositol 1,4,5-trisphosphate [PMID 1319997, 1708307, 2558572, 3144974, 7486687, 8050374 and 34 more]; diglyceride [PMID 1644792, 2167438, 7486687, 7607669, 7612006, 7612269 and 31 more].
PLCG2 controls production of 1D-myo-inositol 1,4,5-trisphosphate [PMID 1319997, 1708307, 2558572, 3144974, 8125934, 8316840 and 28 more]; diglyceride [PMID 1334462, 1644792, 2167438, 2196173, 7607669, 7612006 and 31 more].
SOS1 controls production of 1D-myo-inositol 1,4,5-trisphosphate; diglyceride [PMID 7612269, 8034732, 11048639, 11118617, 11395409].
SOS2 controls production of 1D-myo-inositol 1,4,5-trisphosphate, diglyceride.
Each of ITPR1, ITPR2, ITPR3 controls transport of the chemical calcium(2+) [PMID 1693919, 11413485, 12471263, 15545263, 16920709, 17429043 and 5 more].
Each of TRPC1, TRPC4, TRPC5 controls transport of the chemical calcium(2+) [PMID 1309948, 2457808, 2844759, 5961668, 6218823, 8107964 and 49 more].
Each of TRPC6, TRPC7 controls transport of the chemical calcium(2+) [PMID 1309948, 2457808, 2844759, 5961668, 6218823, 8107964 and 53 more].
Found in complexes with one another: GNA11, GRM1, GRM5, HOMER1.
Found in complexes with one another: GNA15, GRM1, GRM5, HOMER1.
Found in complexes with one another: GNAQ, GRM1, GRM5, HOMER1 [PMID 11672421, 14734786].

Genes (46): BLNK, BTK, GNA11, GNA15, GNAQ, GRB2, GRIK1, GRIK5, GRIN1, GRIN2A, GRIN2B, GRIN2C, GRIN2D, GRIN3A, GRINA, GRM1, GRM5, HOMER1, ITPR1, ITPR2, ITPR3, PLCB1, PLCB2, PLCB3, PLCB4, PLCD1, PLCD4, PLCE1, PLCG1, PLCG2, PLCL1, PLCZ1, PRKACA, PRKACB, PRKACG, PRKAR1A, PRKAR1B, PRKCB, PRKX, SOS1, SOS2, TRPC1, TRPC4, TRPC5, TRPC6, TRPC7
Small molecules (6): 1-phosphatidyl-1D-myo-inositol 4,5-bisphosphate; 1D-myo-inositol 1,4,5-trisphosphate; GTP(4-); calcium(2+); diglyceride; glutamate(2-)